RHEA:53468: 1-hexadecanoyl-2-(5Z,8Z,11Z,14Z,17Z-eicosapentaenoyl)-sn-glycero-3-phosphocholine + cholesterol = (5Z,8Z,11Z,14Z,17Z-eicosapentaenoyl)-cholesterol + 1-hexadecanoyl-sn-glycero-3-phosphocholine

Left side:
- 1-hexadecanoyl-2-(5Z,8Z,11Z,14Z,17Z-eicosapentaenoyl)-sn-glycero-3-phosphocholine [1-hexadecanoyl-2-[(5Z,8Z,11Z,14Z,17Z)-icosapentaenoyl]-sn-glycero-3-phosphocholine]: CHEBI:86137; formula C44H78NO8P, charge 0; SMILES CC/C=C\C/C=C\C/C=C\C/C=C\C/C=C\CCCC(=O)O[C@H](COC(=O)CCCCCCCCCCCCCCC)COP(=O)([O-])OCC[N+](C)(C)C
- cholesterol: CHEBI:16113; formula C27H46O, charge 0; SMILES CC(C)CCC[C@@H](C)[C@H]1CC[C@H]2[C@@H]3CC=C4C[C@@H](O)CC[C@]4(C)[C@H]3CC[C@]12C
Right side:
- (5Z,8Z,11Z,14Z,17Z-eicosapentaenoyl)-cholesterol [cholesteryl (5Z,8Z,11Z,14Z,17Z-eicosapentaenoate)]: CHEBI:84969; formula C47H74O2, charge 0; SMILES CC/C=C\C/C=C\C/C=C\C/C=C\C/C=C\CCCC(=O)O[C@H]1CC[C@@]2(C)C(=CC[C@H]3[C@@H]4CC[C@H]([C@H](C)CCCC(C)C)[C@@]4(C)CC[C@@H]32)C1
- 1-hexadecanoyl-sn-glycero-3-phosphocholine: CHEBI:72998; formula C24H50NO7P, charge 0; SMILES CCCCCCCCCCCCCCCC(=O)OC[C@@H](O)COP(=O)([O-])OCC[N+](C)(C)C
Reaction SMILES (left to right): CC/C=C\C/C=C\C/C=C\C/C=C\C/C=C\CCCC(=O)O[C@H](COC(=O)CCCCCCCCCCCCCCC)COP(=O)([O-])OCC[N+](C)(C)C.[H][C@@]12C/C=C3/C[C@@H](O)CC[C@]3(C)[C@@]1([H])CC[C@@]1(C)[C@@]2([H])CC[C@]1([H])[C@H](C)CCCC(C)C>>[H][C@@]12C/C=C3/C[C@@H](OC(=O)CCC/C=C\C/C=C\C/C=C\C/C=C\C/C=C\CC)CC[C@]3(C)[C@@]1([H])CC[C@@]1(C)[C@@]2([H])CC[C@]1([H])[C@H](C)CCCC(C)C.CCCCCCCCCCCCCCCC(=O)OC[C@@H](O)COP(=O)([O-])OCC[N+](C)(C)C
Status: approved, chemically balanced.
Gene Ontology function: GO:0004607 phosphatidylcholine-sterol O-acyltransferase activity
Specific form of: a 1-hexadecanoyl-2-acyl-sn-glycero-3-phosphocholine + cholesterol = a cholesterol ester + 1-hexadecanoyl-sn-glycero-3-phosphocholine (RHEA:53452)

Enzymes curated in Swiss-Prot (5 proteins, 5 organisms):
- Homo sapiens (Human): LCAT, Phosphatidylcholine-sterol acyltransferase (P04180; physiological direction left-to-right; experimental; PMID:14636062)
- Mus musculus (Mouse): Lcat, Phosphatidylcholine-sterol acyltransferase (P16301; physiological direction left-to-right; by similarity)
- Oryctolagus cuniculus (Rabbit): LCAT, Phosphatidylcholine-sterol acyltransferase (P53761; physiological direction left-to-right; by similarity)
- Rattus norvegicus (Rat): Lcat, Phosphatidylcholine-sterol acyltransferase (P18424; physiological direction left-to-right; by similarity)
- Sus scrofa (Pig): LCAT, Phosphatidylcholine-sterol acyltransferase (P30930; physiological direction left-to-right; by similarity)

Literature: PMID:14636062
